Regulon: LacR regulon
Organism: Lactobacillus johnsonii NCC 533
Source: RegPrecise 3
Regulator type: Transcription factor
Regulation mode: repressor
Size: 3 genes in 2 operons
Method: comparative genomics reconstruction; positions are relative to the first gene's start codon
Biological process: Lactose utilization
Effector: Lactose
Regulator family: LacI
Regulator locus tag: LJ0856
Regulog: LacR - Lactobacillaceae

Regulated operons:
- lacS-lacZ. Site: TATATTTAGTAAATTAT at -112 (score 5.5). Genes: lacS (LJ0857): Lactose and galactose permease, GPH translocator family; lacZ (LJ0858): Beta-galactosidase (EC 3.2.1.23).
- lacR. Site: ATAATTTACTCAAAAAT at -152 (score 4.5). Genes: lacR (LJ0856): Lactose utilization transcriptional regulator, LacI family.
